Organism: Rhodospirillum rubrum (strain ATCC 11170 / ATH 1.1.1 / DSM 467 / LMG 4362 / NCIMB 8255 / S1)

Sub-pathway: D-glycero-alpha-D-manno-heptose 7-phosphate and D-glycero-beta-D-manno-heptose 7-phosphate from sedoheptulose 7-phosphate
Step 1 of 1: Phosphoheptose isomerase, gene gmhA (Rru_A2605), UniProt Q2RR43, EC 5.3.1.28
  2 D-sedoheptulose 7-phosphate = D-glycero-alpha-D-manno-heptose 7-phosphate + D-glycero-beta-D-manno-heptose 7-phosphate [RHEA:27489]
  Cofactors: Zn(2+)
  Location: Cytoplasm
  Function: Catalyzes the isomerization of sedoheptulose 7-phosphate in D-glycero-D-manno-heptose 7-phosphate.
  Evidence for the pathway: by sequence model

Pathway: D-glycero-D-manno-heptose 7-phosphate biosynthesis (carbohydrate biosynthesis) in Rhodospirillum rubrum (strain ATCC 11170 / ATH 1.1.1 / DSM 467 / LMG 4362 / NCIMB 8255 / S1).
